Candidate Homo sapiens genes, from OCR of the figure and alias matching: PDK1, IRS1, IRS2, GRB2, KRAS, FOXO1

Caption: MicroRNAs (miRNAs) targeting insulin signaling mediators. Following the binding to insulin receptor (IR), insulin induces the activation of phosphatidylinositol 3-kinase (PI3K)/AKT pathway responsible for the metabolic effect of insulin through the increase of glucose uptake, the increase of glycogen synthesis and the reduction of gluconeogenesis. On the other hand, insulin activates the mitogen-activated protein kinase (MAPK) pathway increasing cellular proliferation. miRNAs directly targeting critical nodes of insulin signaling are reported in the red boxes in figure. Thin green arrows indicate activation, while red T arrows indicate direct inhibition. Thick green arrows indicate inhibitory phosphorylation. (p) Indicates a phosphate group. Abbreviations: IRS1/2, insulin receptor substrate 1/2; PIP3, phosphatidylinositol 3,4,5-triphoshate; PIP2, phosphatidylinositol 4,5-bisphoshate; PDK1, phosphoinositide-dependent kinase 1; mTORC2, mammalian target of rapamycin complex 2; FOXO1, forkhead box protein O1; GSK3, glycogen synthase kinase 3; GS, glycogen synthase; AS160, AKT substrate of 160 kDa; GLUT4, glucose transporter 4; Grb2, growth factor receptor-bound protein 2; SOS, son of sevenless; KRAS, Kirsten rat sarcoma viral oncogene homolog; RAF, RAF proto-oncogene serine/threonine-protein kinase; MEK, mitogen-activated protein kinase kinase; ERK, extracellular signal-regulated kinase.
Paper: The Destiny of Glucose from a MicroRNA Perspective. Paola Mirra, et al. Front Endocrinol (Lausanne). 2018;9:46. PMC5834423, F1
Pathway figure: MicroRNAs (miRNAs) targeting insulin signaling mediators
